BRLF1+UBC
Organism: Homo sapiens
Identifier: complex of P03209_P0CG48

Regulation collected from pathway and interaction resources:
1. ADRM1+PSMA1+PSMA2+PSMA3+PSMA4+PSMA5+PSMA6+PSMA7+PSMB1+PSMB2+PSMB3+PSMB4+PSMB5+PSMB6+PSMB7+PSMC1+PSMC2+PSMC3+PSMC4+PSMC5+PSMC6+PSMD1+PSMD11+PSMD12+PSMD13+PSMD14+PSMD2+PSMD3+PSMD4+PSMD6+PSMD7+PSMD8+SEM1 complex inhibits BRLF1+UBC [SIGNOR; PMID 15571818]